a (3R)-3-{[carboxy(hydroxy)methyl]amino}fatty acid (cpd44765) in ModelSEED biochemistry

formula C5H7NO5R, charge -1; SMILES *[C@H](CC(=O)[O-])NC(=O)C(O)O

MetaCyc CPD-24908

Formed in:
- O2 + 2-Oxoglutarate + a (3R)-3-[(carboxylmethyl)amino]fatty acid <=> CO2 + Succinate + a (3R)-3-{[carboxy(hydroxy)methyl]amino}fatty acid (rxn57430)
Consumed in:
- O2 + 2-Oxoglutarate + a (3R)-3-{[carboxy(hydroxy)methyl]amino}fatty acid <=> 2 H2O + 2 CO2 + Succinate + a (3R)-3-isocyanyl-fatty acid (rxn59217)